Reaction: Na(+) (MNXM27) [side 1] + Octadecenoyl carnitine (MNXM8956) [side 1] = Na(+) (MNXM27) [side 2] + Octadecenoyl carnitine (MNXM8956) [side 2]
Mass and charge balanced. Transport between compartments.
Compounds:
- Na(+) (MNXM27; chebi:29101), Na, charge 1, SMILES [Na+]
- Octadecenoyl carnitine (MNXM8956; biggM:odecrn), C25H47NO4, charge 0, SMILES CCCCCCCCC=CCCCCCCCC(=O)O[C@@H](CC(=O)[O-])C[N+](C)(C)C

The same reaction in each source database:
- BiGG: Sodium [extracellular] + Octadecenoyl carnitine [extracellular] = Sodium [cytosol] + Octadecenoyl carnitine [cytosol]

Names: Transport of L-Oleoylcarnitine

Source identifiers: BiGG ODECRNte
MetaNetX MNXR160163
